Type: synthetic organic

Targets:
- B-Raf proto-oncogene, serine/threonine kinase [BRAF] (inhibitor, inhibition; pIC50 6.5; human; PMID 30825190)
- receptor interacting serine/threonine kinase 1 [RIPK1] (inhibitor, inhibition; pKd 7.0; human; PMID 30825190)
- receptor interacting serine/threonine kinase 3 [RIPK3] (inhibitor, inhibition; pKd 7.1; human; PMID 30825190)

Ligand: SZM594